Ganglioside GT1b alpha(t18:0)
=============================

SwissLipids class SLM:000758602.
Synonyms: beta-D-galactosyl-(1->3)-[N-acetyl-alpha-neuraminosyl-(2->6)]-N-acetyl-beta-galactosaminyl-(1->4)-[N-acetyl-alpha-neuraminosyl-(2->8)-N-acetyl-alpha-neuraminosyl-(2->3)]-beta-D-galactosyl-(1->4)-beta-D-glucosyl-(1<->1')-ceramide(t18:0)(3-)
Parent class: beta-D-galactosyl-(1->3)-[N-acetyl-alpha-neuraminosyl-(2->6)]-N-acetyl-beta-galactosaminyl-(1->4)-[N-acetyl-alpha-neuraminosyl-(2->8)-N-acetyl-alpha-neuraminosyl-(2->3)]-beta-D-galactosyl-(1->4)-beta-D-glucosyl-(11')-ceramide(3-)
Formula: C78H129N5O48R
SMILES: [C@@]1(O[C@H]2[C@H]([C@H](O[C@H]([C@@H]2O)O[C@@H]3[C@H](O[C@@H](OC[C@@H]([C@@H]([C@@H](CCCCCCCCCCCCCC)O)O)NC(=O)*)[C@@H]([C@H]3O)O)CO)CO)O[C@H]4[C@@H]([C@H]([C@@H](O)[C@H](O4)CO[C@]5(O[C@]([C@@H]([C@H](C5)O)NC(C)=O)([C@@H]([C@@H](CO)O)O)[H])C([O-])=O)O[C@@H]6O[C@@H]([C@@H]([C@@H]([C@H]6O)O)O)CO)NC(C)=O)(O[C@]([C@H](NC(=O)C)[C@H](C1)O)([C@@H]([C@H](O[C@]7(O[C@]([C@@H]([C@H](C7)O)NC(C)=O)([C@@H]([C@@H](CO)O)O)[H])C([O-])=O)CO)O)[H])C([O-])=O
ChEBI: CHEBI:142072
Lipid structures in the class: 85